Ulbp1 (MGI:MGI:1925027)
Organism: Mus musculus
Type: Gene Ontology causal activity model

Annotated activities:
- Ulbp1 acts causally upstream of or within positive regulation of macrophage activation [PMID 12645935]
- Ulbp1 acts causally upstream of or within positive regulation of natural killer cell activation [PMID 12645935]
- Ulbp1 acts causally upstream of or within positive regulation of nitric oxide biosynthetic process [PMID 12645935]
- Ulbp1 acts causally upstream of or within positive regulation of type II interferon production [PMID 12645935]
- Ulbp1 acts causally upstream of or within positive regulation of immune response to tumor cell [PMID 12645935]
- Ulbp1 acts causally upstream of or within susceptibility to natural killer cell mediated cytotoxicity [PMID 12645935]
- Ulbp1 has natural killer cell lectin-like receptor binding; input Klrk1 [PMID 12645935]
Other statements:
- Ulbp1 (located in external side of plasma membrane (part of T cell)) [PMID 12645935]
- Ulbp1 (located in plasma membrane (part of T cell)) [PMID 12645935]